RHEA:21000: pyrogallol hydroxytransferase

Enzyme classification: EC 1.97.1.2, pyrogallol hydroxytransferase
Equation: 1,2,3,5-tetrahydroxybenzene + 1,2,3-trihydroxybenzene = 1,2,3,5-tetrahydroxybenzene + 1,3,5-trihydroxybenzene
Left side:
- 1,2,3,5-tetrahydroxybenzene: CHEBI:16746; formula C6H6O4, charge 0; SMILES Oc1cc(O)c(O)c(O)c1
- 1,2,3-trihydroxybenzene [pyrogallol]: CHEBI:16164; formula C6H6O3, charge 0; SMILES Oc1cccc(O)c1O
Right side:
- 1,2,3,5-tetrahydroxybenzene: CHEBI:16746; formula C6H6O4, charge 0; SMILES Oc1cc(O)c(O)c(O)c1
- 1,3,5-trihydroxybenzene [phloroglucinol]: CHEBI:16204; formula C6H6O3, charge 0; SMILES Oc1cc(O)cc(O)c1
Reaction SMILES (left to right): OC1=CC(O)=C(O)C(O)=C1.OC1=CC=CC(O)=C1O>>OC1=CC(O)=C(O)C(O)=C1.OC1=CC(O)=CC(O)=C1
Status: approved, chemically balanced.
Gene Ontology function: GO:0018706 pyrogallol hydroxytransferase activity
Cross-references: MetaCyc 1.97.1.2-RXN; KEGG R04297

Enzymes curated in Swiss-Prot (2 proteins, 1 organisms):
- Pelobacter acidigallici: athL, Pyrogallol hydroxytransferase large subunit (P80563); bthL, Pyrogallol hydroxytransferase small subunit (P80564)

Literature: PMID:10082952, PMID:2298693, PMID:8647079, PMID:17201004
